Automatic matches of the figure's words to Homo sapiens gene names (unchecked): FPR2, PRKAG2, PRKAA1, PRKAA2, PRKAB1, PRKAB2, PRKAG1, PRKAG3

Caption: Pro‐resolving receptor agonism to modify the phenotype of target cells. Our recent work has identified AMPK as the signalling determinant downstream of formyl peptide receptor type 2 (FPR2) activation to switch the phenotype of muscle macrophages from a pro‐inflammatory to a pro‐resolving reparative one (McArthur et al., ). This dataset prompts the hypothesis that definition of the signalling pathways is of importance to accelerate the development of pro‐resolving drugs, with the caveat that the relevant pathway may be cell and disease specific. Here we depict macrophage FPR2 that responds to its agonists leading to macrophage switch. Moreover, the same need to switch the phenotype of cells like fibroblasts and chondrocytes should prompt identification of the predictive signalling pathway conducive to the wanted outcome, for example, not activating fibroblasts to myofibroblasts or anabolic chondrocytes
Paper: Formyl peptide receptor type 2 agonists to kick‐start resolution pharmacology. Mauro Perretti, et al. Br J Pharmacol. 2020 Oct;177(20):4595-4600. PMC7520433, F2
Pathway figure: Pro‐resolving receptor agonism to modify the phenotype of target cells
